Reaction: H2O + Arg-Gly-Asp <-> Arginine + Glycyl-L-aspartate (SABIO-RK)

Solanum lycopersicum: leucyl aminopeptidase (EC 3.4.11.1), LAPA1 (Q10712). Source: Specificity of the wound-induced leucine aminopeptidase (LAP-A) of tomato activity on dipeptide and tripeptide substrates (PMID 10672029).
  - Arg-Gly-Asp + H2O => Glycyl-L-aspartate + Arginine; activated by Mn2+; rate law Michaelis-Menten; recombinant; pH 9.2, 37 °C; concentration(Arg-Gly-Asp) 0.0005 to 0.008 M, concentration(Mn2+) 0.005 M, kcat 63.02 s^-1, Vmax 0.001075 ± 9e-05 mol s^-1 g^-1, Km(Arg-Gly-Asp) 0.0033 ± 0.0009 M